Organism: Streptococcus pyogenes serotype M1

Member: Arginine regulator, gene argR1 (SPy_1549), UniProt Q99YT5
  Location: Cytoplasm
  Function: Regulates the transcription of the arc operon, involved in arginine catabolism.

Sub-pathway: carbamoyl phosphate from L-arginine
Step 1 of 2: Arginine deiminase, gene arcA (SPy_1547), UniProt P0C0B4, EC 3.5.3.6
  L-arginine + H2O = L-citrulline + NH4(+) [RHEA:19597]
  Location: Cytoplasm
Step 2 of 2: Ornithine carbamoyltransferase, catabolic, gene arcB (SPy_1544), UniProt P0C0D0, EC 2.1.3.3
  carbamoyl phosphate + L-ornithine = L-citrulline + phosphate + H(+) [RHEA:19513]
  Location: Cytoplasm
  Function: Reversibly catalyzes the transfer of the carbamoyl group from carbamoyl phosphate (CP) to the N(epsilon) atom of ornithine (ORN) to produce L-citrulline.

Pathway: L-arginine degradation via ADI pathway (amino-acid degradation) in Streptococcus pyogenes serotype M1.
